Type: natural product

Targets:
- TRPM7 [Trpm7] (channel blocker, inhibition, non-selective; pIC50 3.5; mouse; Reversible inhibition; PMID 19135721)
- TRPV3 [Trpv3] (activator, full agonist, non-selective; mouse; PMID 16617338)

Ligand: carvacrol